A compound

[Properties]
- Formula: C16H28N4O8
- Exact mass: 404.1907
- Mol weight: 404.42

[Pathways]
- Biosynthesis of various siderophores (map00975)
- Metabolic pathways (map01100)
- Biosynthesis of secondary metabolites (map01110)

[Modules]
- Alcaligin biosynthesis, putrescine => this compound (M01056)

[Classification]
- Secondary metabolites in pathway maps [br08011.html] > Biosynthetic pathways and modules of secondary metabolites

This compound is Alcaligin.
KEGG compound C23091

[Cross-references]
- PubChem: 520621133
